LBP could inhibit the growth of breast cancer cells by regulating macrophage polarization and ferroptosis
Regulatory effects of Lycium Barbarum polysaccharides on immune function and their application prospects. Dan Li, et al. Front Immunol. 2025;16(NA). PMC12491051, F4

LBP could inhibit the growth of breast cancer cells by regulating macrophage polarization and ferroptosis. LBP could participate in the polarization of macrophages from the M2 to the M1 phenotype via the TLR4/MyD88/IKK/NF-κB signaling pathway, thereby suppressing the proliferation of breast cancer cells. Similarly, LBP inhibits the proliferation of breast cancer cells by modulating ferroptosis through the xCT/GPX4 axis

Text mining of the figure suggests these Homo sapiens genes: LBP, TLR4, MYD88, GPX4
